Type: protein
Organism: Homo sapiens

Targets:
- [this protein] up-regulates G1/S_transition (phenotype) (indirect). PMID 21524151
- [this protein] up-regulates HDAC1 by binding. PMID 23213415
- [this protein] up-regulates the activity of TFDP1 by binding. PMID 8832394
- [this protein] is a component of SMAD7/HDAC1/E2F-1 (complex). PMID 23213415
- [this protein] increases the expression of ABCB1 by transcriptional regulation (indirect). PMID 23542036
- [this protein] increases the expression of ATM by transcriptional regulation (indirect). PMID 22832221
- [this protein] increases the expression of BBC3 by transcriptional regulation (indirect). PMID 17263886
- [this protein] increases the expression of CCNE1 by transcriptional regulation (indirect). PMID 14618416, PMID 8649818
- [this protein] increases the expression of CD2AP by transcriptional regulation (indirect). PMID 22880102
- [this protein] increases the expression of CDC25A by transcriptional regulation (indirect). PMID 11154267
- [this protein] up-regulates the activity of CDK1 by transcriptional regulation (indirect). PMID 14618416
- [this protein] increases the expression of CTNND2 by transcriptional regulation (indirect). PMID 21106062
- [this protein] increases the expression of CyclinE/CDK2 (complex) by transcriptional regulation (indirect). PMID 8649818
- [this protein] increases the expression of DHFR by transcriptional regulation (indirect). PMID 14618416
- [this protein] increases the expression of DLK1 by transcriptional regulation. PMID 19874716
- [this protein] increases the expression of ELF4 by transcriptional regulation (indirect). PMID 20805247
- [this protein] increases the expression of HIC1 by transcriptional regulation (indirect). PMID 19491197
- [this protein] increases the expression of ISYNA1 by transcriptional regulation (indirect). PMID 15464731
- [this protein] increases the expression of LRBA by transcriptional regulation (indirect). PMID 15064745
- [this protein] increases the expression of MCPH1 by transcriptional regulation (indirect). PMID 22136275
- [this protein] increases the expression of MT1G by transcriptional regulation (indirect). PMID 15735762
- [this protein] increases the expression of MUC4 by transcriptional regulation (indirect). PMID 22537161
- [this protein] increases the expression of MYBL2 by transcriptional regulation (indirect). PMID 14618416
- [this protein] increases the expression of NOX4 by transcriptional regulation (indirect). PMID 18554521
- [this protein] increases the expression of PCNA by transcriptional regulation (indirect). PMID 14618416
- [this protein] increases the expression of PPARG by transcriptional regulation (indirect). PMID 12110166
- [this protein] up-regulates PPARG by transcriptional regulation (indirect). PMID 12110166
- [this protein] increases the expression of RASGEF1B by transcriptional regulation (indirect). PMID 18396012
- [this protein] increases the expression of RASGRP1 by transcriptional regulation (indirect). PMID 18396012
- [this protein] increases the expression of RRM1 by transcriptional regulation (indirect). PMID 14618416
- [this protein] increases the expression of SERPINB5 by transcriptional regulation (indirect). PMID 20197383
- [this protein] increases the expression of TYMS by transcriptional regulation (indirect). PMID 14618416
- [this protein] increases the expression of USP37 by transcriptional regulation. PMID 21596315
- [this protein] represses the expression of HSPA5 by transcriptional regulation (indirect). PMID 18840615
- [this protein] represses the expression of TLR3 by transcriptional regulation (indirect). PMID 22310660

Regulator: E2F1
Identifier: Q01094
Protein name: Transcription factor E2F1